Pathway figure: Bi-modular scheme for the biosynthesis of polybrominated marine natural products by the bmp pathway
Paper: 40 Years of Research on Polybrominated Diphenyl Ethers (PBDEs)—A Historical Overview and Newest Data of a Promising Anticancer Drug. Laura Schmitt, et al. Molecules. 2021 Feb;26(4):995. PMC7918430, F2

Caption: Bi-modular scheme for the biosynthesis of polybrominated marine natural products by the bmp pathway []. (A) Chorismate (4) converted to (5) by chorismate lyase (CL) Bmp6 and further to (6) and (7) by flavin-dependent halogenase Bmp5. The CYP coupling (C) enzyme Bmp7 generates different polybrominated biphenyls via the proposed steps in (B*), such as (8)–(11). Bromopyrroles are derived from L-proline, its acylation to the ACP domain (TE-ACP) of Bmp1 by proline adenyltransferase. (A) Bmp4 initiates its oxidation by the flavin-dependent dehydrogenase (DH) Bmp3. Followed by tribromination by the flavin-dependent halogenase (Hal) Bmp2. The TE domain of Bmp1 catalyzes the offloading of a carboxylic acid intermediate, which is decarboxylated (D) by carboxymuconolactone decarboxylase homolog Bmp8 to (14). (14) can be dimerized by Bmp7 to generate (15) and (18), or with (6) to generate heterodimers such as (16) and (17). (B*) Proposed steps for radical generation, rearrangement and coupling of (6) by Bmp7 to generate biphenyls and OH-BDEs. Adapted and modified from [].
